Complex: High-throughput cluster 125
Organism: Saccharomyces cerevisiae S288C
Source: YHTP2008, clusters from affinity purification and mass spectrometry

Subunits:
MDY2
SGT2
YBR137W
YOR164C